MNXR157539: Glycodeoxycholic acid 3-sulfate ABC bile acid transporter

Reaction: Glycodeoxycholic acid 3-sulfate [side 1] + H(+) [side 2] + ADP [side 2] + phosphate [side 2] = Glycodeoxycholic acid 3-sulfate [side 2] + ATP [side 2] + H2O [side 2]
Mass and charge balanced. Transport between compartments.
Compounds:
- Glycodeoxycholic acid 3-sulfate (MNXM1093009; biggM:gdca3s)
- H(+) (MNXM1; mnx:PROTON), H, charge 1, SMILES [H+]
- ADP (MNXM40333; chebi:456216), C10H12N5O10P2, charge -3, SMILES NC1=NC=NC2=C1N=CN2[C@@H]1O[C@H](COP(=O)([O-])OP(=O)([O-])[O-])[C@@H](O)[C@H]1O
- phosphate (MNXM9; chebi:43474), HO4P, charge -2, SMILES [H]OP(=O)([O-])[O-]
- ATP (MNXM3; chebi:30616), C10H12N5O13P3, charge -4, SMILES NC1=NC=NC2=C1N=CN2[C@@H]1O[C@H](COP(=O)([O-])OP(=O)([O-])OP(=O)([O-])[O-])[C@@H](O)[C@H]1O
- H2O (WATER; mnx:WATER), H2O, charge 0, SMILES [H]O[H]

The same reaction in each source database:
- BiGG GDCA3Sabc (Glycodeoxycholic acid 3-sulfate ABC bile acid transporter): ADP C10H12N5O10P2 [cytosol] + H+ [cytosol] + Phosphate [cytosol] + Glycodeoxycholic acid 3-sulfate [extracellular] = ATP C10H12N5O13P3 [cytosol] + H2O H2O [cytosol] + Glycodeoxycholic acid 3-sulfate [cytosol]
